Organism: Arabidopsis thaliana

Components:
- SZE1 (Serine/threonine-protein kinase SZE1, UniProt Q8L617)
- ZED1 (Non-functional pseudokinase ZED1, UniProt Q8LGB6)
- BKN2 (Inactive serine/threonine-protein kinase BKN2, UniProt Q9LFL6)
- ZAR1 (Receptor protein kinase-like protein ZAR1, UniProt Q9ZU46)

EC: 2.7.11.1
Rhea reactions: RHEA:46608, RHEA:17989
Evidence: biological system reconstruction evidence based on inference from background scientific knowledge used in manual assertion (ECO:0005547)
References: PMID 30947022, PMID 24170858

Complex: BKN2-SZE1-ZAR1-ZED1, NLR-mediated immune response complex
Complex Portal accession: CPX-26773

Immune signalling complex which binds members of the YopJ/HopZ superfamily of bacterial plant pathogen. ZAR1, the nucleotide-binding leucine-rich repeat domain-containing receptor (NLR) receptor pre-associates with the receptor-like cytoplasmic kinase ZED1 to detect bacterial plant pathogens and activate effector-triggered immunity (ETI). SZE1 and BKN2 associate with the ZAR1-ZED1 intermediate and are required for the ZED1-activated autoimmune response.

Properties: The native SZE1-ZAR1-ZED1 complex is believed to exist in equilibrium between an ‘on’ and ‘off’ state; upon HopZ1a-mediated acetylation of ZED1 (at Thr-125 and Thr-177), a conformational change in the ZAR1-ZED1 intermediary complex is triggered, leading to ZAR1 activation; ZED1 and SZE1 subsequently co-operate to shift the complex into the ‘on’ state. SZE1's autophosphorylation activity contributes to ZAR1-mediated immunity, while BKN2 is a pseudokinase. The N-terminal myristoylation of both SZE1 and BKN2 is critical for their plasma membrane localization and ZED1-activated autoimmunity.

Gene Ontology: plasma membrane (GO:0005886); immune response-activating signaling pathway (GO:0002757); innate immune receptor activity (GO:0140376); regulation of defense response to bacterium (GO:1900424); nucleotide-binding leucine-rich repeat receptor complex (GO:7770053); protein serine/threonine kinase activity (GO:0004674)